Organism: Arabidopsis thaliana
Source: AraCyc 15.0

Steps:
1. coenzyme A + oxalate + ATP => oxalyl-CoA + diphosphate + AMP (EC 6.2.1.8)
   enzyme: oxalate--CoA ligase, encoded by AAE3 (AT3G48990); cofactors: Mg2+; Km oxalate 149 µM; located in cytosol; evidence: experimental, PMID 22447686
2. H+ + oxalyl-CoA => CO2 + formyl-CoA (EC 4.1.1.8)
   enzyme: oxalyl-CoA decarboxylase, encoded by AT5G17380 (AT5G17380.1); evidence: computational, PMID 22447686
3. H2O + formyl-CoA => H+ + formate + coenzyme A (EC 3.1.2.10)
   no enzyme is linked to this step in the database
4. formate + NAD+ <=> CO2 + NADH (EC 1.17.1.9)
   enzyme: formate dehydrogenase, encoded by FDH1 (AT5G14780); Km NADH 17 µM, formate 10000 µM, NAD+ 65 µM; evidence: experimental, PMID 11074273

Genes (3): AAE3, AT5G17380, FDH

This is the pathway oxalate degradation VI

Identifier: PWY-7985
Pathway class: Oxalate Degradation
